Organism: Rickettsia montanensis

Sub-pathway: lipid IV(A) from (3R)-3-hydroxytetradecanoyl-[acyl-carrier-protein] and UDP-N-acetyl-alpha-D-glucosamine
Step 6 of 6: Tetraacyldisaccharide 4'-kinase, gene lpxK, UniProt P58186, EC 2.7.1.130
  a lipid A disaccharide + ATP = a lipid IVA + ADP + H(+) [RHEA:67840]
  Evidence for the pathway: by sequence model

Pathway: lipid IV(A) biosynthesis (glycolipid biosynthesis) in Rickettsia montanensis.
